# The Multidrug Resistance Exporter VanZ (VanZ) Family (TC 2.A.128)

Transporter Classification Database family. Class 2: Electrochemical Potential-driven Transporters; subclass 2.A: Porters (uniporters, symporters, antiporters). 28 transport systems.

2.A.128.1.1  The 4 TMS VanZ MDR export system confers resistance to teicoplanin and dalbavancin in Streptococcus agalactiae (Lai et al. 2017).
Example: VanZ of Streptococcus agalactiae
Protein: E7S5Q5 - VanZ-like protein - Streptococcus agalactiae (strain ATCC 13813 / DSM 2134 / JCM 5671 / NCIMB 701348 / NCTC 8181) - 3 TMS

2.A.128.1.2  VanZ homologue of 210 aas and 5 TMSs.
Example: VanZ of Bacillus cereus
Protein: J8LXE1 - Uncharacterized protein - Bacillus cereus VD156 - 5 TMS

2.A.128.1.3  VanZ homologue of 181 aas and 5 TMSs
Example: VanZ of Listeria grandensis
Protein: W7BEZ8 - Uncharacterized protein - Listeria grandensis FSL F6-0971 - 5 TMS

2.A.128.1.4  VanZ homologue of 143 aas and 4 TMSs
Example: VanZ of Ruminococcus flavefaciens
Protein: WP_081348198.1 - VanZ family protein - Ruminococcus flavefaciens - 4 TMS

2.A.128.1.5  VanZ/RDD domain protein of 386 aas and 9 TMSs
Example: VanZ/RDD protein of Erysipelothrix rhusiopathiae
Protein: F5WT20 - VanZ/RDD domain-containing protein - Erysipelothrix rhusiopathiae (strain Fujisawa) - 9 TMS

2.A.128.1.6  VanZ homologue of 243 aas and 5 TMSs.
Example: VanZ of Amycolatopsis orientalis
Protein: R4T7C0 - VanZ family protein - Amycolatopsis orientalis HCCB10007 - 5 TMS

2.A.128.1.7  VanZ homologue of 162 aas and 4 TMSs.
Example: VanZ of Streptomyces afghaniensis
Protein: S4NN55 - Uncharacterized protein - Streptomyces afghaniensis 772 - 4 TMS

2.A.128.1.8  VanZ homologue of 202 aas and 5 TMSs
Example: VanZ of Cellulosimicrobium cellulans
Protein: WP_081599871.1 - VanZ family protein - Cellulosimicrobium cellulans - 5 TMS

2.A.128.1.9  VanZ homologue of 436 aas and 7 TM
Example: VanZ of Mycoplasma sp. CAG:472
Protein: R7HH54 - Putative membrane protein - Mycoplasma sp. CAG:472 - 7 TMS

2.A.128.1.10  VanZ homologue of 224 aas and 6 TMSs
Example: VanZ homologue of Flavisolibacter ginsengisoli
Protein: WP_072836313.1 - VanZ family protein - Flavisolibacter ginsengisoli - 6 TMS

2.A.128.1.11  VanZ family proteinof 122 aas and 4 TM
Example: VanZ of Roseivirga seohaensis
Protein: WP_053223824.1 - VanZ family protein - Roseivirga seohaensis - 4 TMS

2.A.128.1.12  Teicoplanin resistance protein VanZ of 120 aas and 4 TMSs.
Example: VanZ of Campylobacter concisus
Protein: WP_107696257.1 - teicoplanin resistance protein VanZ - Campylobacter concisus - 4 TMS

2.A.128.1.13  VanZ family proteinof 204 aas and 5 TMSs
Example: VanZ of Parapedobacter indicus
Protein: WP_090630545 - WP_090630545.1 VanZ family protein - Parapedobacter indicus - 5 TMS

2.A.128.1.14  VanZ family proteinof 125 aas and 4 TM
Example: VanZ of Nostoc carneum
Protein: WP_096730302.1 - VanZ family protein - Nostoc carneum - 4 TMS

2.A.128.1.15  Uncharacterized protein of 247 aas and 8 TMSs, where the first 4 TMSs are homologous to VanZ proteins
Example: UP of Phycisphaerae bacterium
Protein: KPL21755.1 - hypothetical protein AMJ75_09370 - Phycisphaerae bacterium SM1_79 - 8 TMS

2.A.128.1.16  VanZ family proteinof 119 aas and 4 TMSs.
Example: VanZ of Pelodictyon phaeoclathratiforme
Protein: WP_012507305.1 - VanZ family protein - Pelodictyon phaeoclathratiforme - 4 TMS

2.A.128.1.17  VanZ like family proteinof 118 aas and 4 TM
Example: VanZ of Flavobacterium terrigena
Protein: SEI99241.1 - VanZ like family protein - Flavobacterium terrigena - 3 TMS

2.A.128.1.18  VanZ like family proteinof 270 aas and 4 central TM
Example: VanZ of Colletotrichum nymphaeae
Protein: KXH51551.1 - VanZ like family protein - Colletotrichum nymphaeae SA-01 - 4 TMS

2.A.128.1.19  VanZ family protein of 202 aas and 5 TMSs in a 1 + 2 + 2 arrangement.
Example: VanZ of Enterococcus asini
Protein: WP_010754240.1 - VanZ family protein - Enterococcus asini - 5 TMS

2.A.128.1.20  Teicoplanin resistance protein, VanZ1 of 169 aas and 5 (or 6) putative TMSs in a 1 + 4 arrangement (or in a 6 TMS arrangement). Its synthesis is induced by the antiicrobial peptide, LL-37 (1.C.33.1.10), but not by many other antimicrobials tested (Woods et al. 2018).
Example: VanZ1 of Peptoclostridium difficile (Clostridium difficile)
Substrates: teicoplanin A2
Protein: Q18BA1 - Teicoplanin resistance protein - Peptoclostridium difficile (strain 630) - 5 TMS

2.A.128.2.1  VanZ family protein of 163 aas and 4 TM
Example: VanZ of Blastopirellula cremea
Protein: WP_114367314.1 - VanZ family protein - Blastopirellula cremea - 4 TMS

2.A.128.2.2  Teicoplanin resistance protein, VanZ of 164 aas and 3 or 4 TMSs.
Example: VanZ of Clostridium acetobutylicum
Protein: WP_034584357.1 - teicoplanin resistance protein VanZ - Clostridium acetobutylicum - 3 TMS

2.A.128.2.3  UDP-N-acetylmuramoyl-L-alanyl-D-glutamate--2,6-diaminopimelate ligase of 743 aas and an N-terminal hydrophobic domain with 4 TMSs that are homologous to VanZ family members.
Example: N-terminal VanZ domain protein of Eubacterium sp. An3
Protein: WP_087280510.1 - UDP-N-acetylmuramoyl-L-alanyl-D-glutamate--2,6-diaminopimelate ligase - Eubacterium sp. An3 - 3 TMS

2.A.128.2.4  VanZ family proteinof 135 aas and 4 TMSs.
Example: VanZ of Cohnella thermotolerans
Protein: WP_035154315.1 - VanZ family protein - Cohnella thermotolerans - 4 TMS

2.A.128.2.5  Uncharacterized proteinof 203 aas and 6 TMSs.
Example: UP of Methanolobus vulcani
Protein: WP_091707750.1 - hypothetical protein - Methanolobus vulcani - 6 TMS

2.A.128.2.6  VanZ family protein of 129 aas andd 4 TMSs
Example: VanZ of Asaccharobacter celatus
Protein: WP_114538830.1 - VanZ family protein - Asaccharobacter celatus - 3 TMS

2.A.128.2.7  VanZ like family proteinof144 aas and 4 TMSs.
Example: VanZ of Lokiarchaeum sp.
Protein: KKK44745 - KKK44745.1 VanZ like family protein - Lokiarchaeum sp. GC14_75 - 4 TMS

2.A.128.2.8  VanZ family protein of 158 aas and 4 TMSs.
Example: VanZ of Verrucomicrobia bacterium (marine metagenome)
Protein: MBT3841510.1 - VanZ family protein - Verrucomicrobia bacterium - 4 TMS